TGIF-interacting ubiquitin ligase 1 (gene WWP1, UniProt Q9H0M0, HMDBP09262)

Organism: Homo sapiens
Type: enzyme
EC: 2.3.2.26
General function: Involved in acid-amino acid ligase activity
Domains: C2 (PF00168), HECT (PF00632), WW (PF00397)

Associated metabolites:
Adenosine monophosphate; Pyrophosphate; Adenosine triphosphate; Phosphate; TGF-beta

Gene Ontology:
Component: intracellular; cell part
Function: acid-amino acid ligase activity; ligase activity, forming carbon-nitrogen bonds; protein binding; ligase activity; binding; catalytic activity
Process: metabolic process; macromolecule metabolic process; macromolecule modification; protein modification process

References:
PMID 15359284